RAB4A (RAB4A, member RAS oncogene family)
Signalling relations curated in SPIKE. Organism: Homo sapiens.

Member of: Rab GTPases (family)
Interacts with: Endosome [PMID 10332741]; APBB3 (IP) [PMID 16169070]; GDI2 (IP) [PMID 16189514]; PIN1 (IP) [PMID 16713569]; SRA1 (Y2H) [PMID 16169070]; Amphisome [PMID 19910472]; TP53 (IP) [PMID 16169070, 16713569]; SOD2 (IP) [PMID 16169070]; RABAC1 (IP) [PMID 16189514]; STX4 (IP) [PMID 16189514]; RABGEF1 (IP) [PMID 16189514]